Dimethylallyl diphosphate biosynthesis in Bacillus cereus (strain AH187)

Class: Isoprenoid biosynthesis

Sub-pathway: dimethylallyl diphosphate from (2E)-4-hydroxy-3-methylbutenyl diphosphate
Step 1 of 1: 4-hydroxy-3-methylbut-2-enyl diphosphate reductase, gene ispH (BCAH187_A4422), UniProt B7HPI8, EC 1.17.7.4
  isopentenyl diphosphate + 2 oxidized [2Fe-2S]-[ferredoxin] + H2O = (2E)-4-hydroxy-3-methylbut-2-enyl diphosphate + 2 reduced [2Fe-2S]-[ferredoxin] + 2 H(+) [RHEA:24488]
  dimethylallyl diphosphate + 2 oxidized [2Fe-2S]-[ferredoxin] + H2O = (2E)-4-hydroxy-3-methylbut-2-enyl diphosphate + 2 reduced [2Fe-2S]-[ferredoxin] + 2 H(+) [RHEA:24825]
  Cofactors: [4Fe-4S] cluster
  Evidence for the pathway: by sequence model
